Kinetic measurements of one enzymatic reaction
Homo sapiens: 11beta-hydroxysteroid dehydrogenase (EC 1.1.1.146).
  - forward direction; rate law Michaelis-Menten; pH 7.4, 37 °C; Vmax/Km(7beta-Hydroxycholesterol) 0.0006111 s^-1 g^-1, Km(7beta-Hydroxycholesterol) 7.39e-07 ± 6.7e-08 M, concentration(NADP+) 0.0005 M, concentration(7beta-Hydroxycholesterol) 5e-10 to 2.5e-06 M, Vmax 4.444e-10 ± 8.333e-11 mol s^-1 g^-1
  - reverse direction; rate law Michaelis-Menten; pH 7.4, 37 °C; concentration(7-Ketocholesterol) 5e-10 to 2.5e-06 M, concentration(NADP+) 0.0005 M, Vmax/Km(7-Ketocholesterol) 0.0003611 s^-1 g^-1, Km(7-Ketocholesterol) 4.87e-07 ± 5e-08 M, Vmax 1.778e-10 ± 1.667e-11 mol s^-1 g^-1
Homo sapiens: 11beta-hydroxysteroid dehydrogenase (EC 1.1.1.146), HSD11B1 (P28845). Source: Rapid hepatic metabolism of 7-ketocholesterol by 11beta-hydroxysteroid dehydrogenase type 1: species-specific differences between the rat, human, and hamster enzyme (PMID 14973125).
  - reverse direction; tissue liver; rate law Michaelis-Menten; 37 °C; Km(7-Ketocholesterol) 5.64e-07 ± 6.2e-08 M, Vmax/Km(7-Ketocholesterol) 0.0001028 s^-1 g^-1, Vmax 5.833e-11 ± 1.111e-11 mol s^-1 g^-1
Mesocricetus auratus: 11beta-hydroxysteroid dehydrogenase (EC 1.1.1.146).
  - forward direction; rate law Michaelis-Menten; pH 7.4, 37 °C; Vmax/Km(7beta-Hydroxycholesterol) 0.001417 s^-1 g^-1, Vmax 9.444e-10 ± 3.056e-10 mol s^-1 g^-1, concentration(NADP+) 0.0004 M, Km(7beta-Hydroxycholesterol) 6.63e-07 ± 8.5e-08 M, concentration(7beta-Hydroxycholesterol) 5e-08 to 2.5e-06 M
Mesocricetus auratus: 11beta-hydroxysteroid dehydrogenase (EC 1.1.1.146), HSD11B1 (Q6R0J2). Source: Rapid hepatic metabolism of 7-ketocholesterol by 11beta-hydroxysteroid dehydrogenase type 1: species-specific differences between the rat, human, and hamster enzyme (PMID 14973125).
  - forward direction; tissue liver; rate law Michaelis-Menten; pH 7.4, 37 °C; Vmax 4.167e-10 ± 1.111e-10 mol s^-1 g^-1, concentration(7beta-Hydroxycholesterol) 5e-10 to 2.5e-06 M, concentration(NADP+) 0.0005 M, Vmax/Km(7beta-Hydroxycholesterol) 0.0005833 s^-1 g^-1, Km(7beta-Hydroxycholesterol) 7.29e-07 ± 6.9e-08 M
Mesocricetus auratus: 11beta-hydroxysteroid dehydrogenase (EC 1.1.1.146), HSD11B1 (Q6R0J2). Source: Purification and characterization of hamster liver microsomal 7alpha-hydroxycholesterol dehydrogenase. Similarity to type I 11beta-hydroxysteroid dehydrogenase (PMID 9632680).
  - forward direction; tissue liver; rate law Michaelis-Menten; pH 7.4, 37 °C; Km(7beta-Hydroxycholesterol) 1.8e-06 ± 4e-07 M, Vmax/Km(7beta-Hydroxycholesterol) 1.283 ± 0.15 l g^-1 s^-1, Vmax 2.333e-06 ± 3.833e-07 mol s^-1 g^-1, concentration(NADP+) 0.0005 M
  - forward direction; tissue liver
Rattus norvegicus: 11beta-hydroxysteroid dehydrogenase (EC 1.1.1.146).
  - reverse direction; rate law Michaelis-Menten; 37 °C; Vmax/Km(7-Ketocholesterol) 5e-05 s^-1 g^-1, Km(7-Ketocholesterol) 7.76e-07 ± 1.54e-07 M, Vmax 3.889e-11 ± 1.111e-11 mol s^-1 g^-1
  - forward direction; rate law Michaelis-Menten; pH 7.4, 37 °C; concentration(7beta-Hydroxycholesterol) 5e-08 to 2.5e-06 M, Vmax 3.889e-09 ± 9.722e-10 mol s^-1 g^-1, Km(7beta-Hydroxycholesterol) 7.67e-07 ± 2.05e-07 M, Vmax/Km(7beta-Hydroxycholesterol) 0.005083 s^-1 g^-1, concentration(NADP+) 0.0004 M
Rattus norvegicus: 11beta-hydroxysteroid dehydrogenase (EC 1.1.1.146), Hsd11b1 (P16232). Source: Rapid hepatic metabolism of 7-ketocholesterol by 11beta-hydroxysteroid dehydrogenase type 1: species-specific differences between the rat, human, and hamster enzyme (PMID 14973125).
  - forward direction; tissue hepatocyte; rate law Michaelis-Menten; pH 7.4, 37 °C; concentration(7beta-Hydroxycholesterol) 5e-10 to 2.5e-06 M, Vmax/Km(7beta-Hydroxycholesterol) 0.0008889 s^-1 g^-1, Vmax 6.667e-10 ± 2.222e-10 mol s^-1 g^-1, concentration(NADP+) 0.0005 M, Km(7beta-Hydroxycholesterol) 7.51e-07 ± 1.96e-07 M
  - reverse direction; tissue hepatocyte; rate law Michaelis-Menten; pH 7.4, 37 °C; Vmax/Km(7-Ketocholesterol) 0.0004167 s^-1 g^-1, concentration(NADP+) 0.0005 M, Km(7-Ketocholesterol) 4.2e-07 ± 6.7e-08 M, concentration(7-Ketocholesterol) 5e-10 to 2.5e-06 M, Vmax 1.694e-10 ± 5.556e-11 mol s^-1 g^-1
  - reverse direction; tissue liver; rate law Michaelis-Menten; pH 7.4, 37 °C; Vmax 6.111e-10 ± 2.5e-10 mol s^-1 g^-1, Vmax/Km(7-Ketocholesterol) 0.001056 s^-1 g^-1, concentration(NADPH) 0.0004 M, Km(7-Ketocholesterol) 5.72e-07 ± 1.57e-07 M, concentration(7-Ketocholesterol) 5e-08 to 2.5e-06 M

Reaction: NADP+ + 7beta-Hydroxycholesterol <-> H+ + NADPH + 7-Ketocholesterol (SABIO-RK)